Text mining of the figure suggests these Homo sapiens genes: IL1B, ARRB2, MYD88, NLRP3, TAB1

Caption: Activation of the NLRP3 inflammasome is a two-signal process. “Signal 1” occurs by stimulation of toll-like receptors (TLRs) by microbial or endogenous ligands leading to NF-κB-dependent upregulation of the pro-IL-1β. “Signal 2” is provided by a wide array of NLRP3 inflammasome activators such as nigericin, anthrax lethal toxin, β-amyloid, islet amyloid polypeptide and cholesterol and monosodium irate crystals (not shown). Activated NLRP3 binds to pro-caspase-1 via the adaptor protein ASC, leading to caspase-1 cleavage of pro- IL-1β and IL-18. show that the mechanism for ω-3FA inhibition of NLRP3-mediated inflammation involves ω-3FAs interacting with the GPR120 and GPR40 receptors. Subsequently, the downstream scaffold protein ARRB-2 binds to GPR120 and GPR40 and the complex is internalized. There are reports that this pathway inhibits “signal 1” at the level of TAB1 and TAK1 kinases to inhibit NF-κB (). also demonstrate here how “signal 2” is inhibited when ARRB-2 directly associates with NLRP3 leading to inhibition of pro-inflammatory cytokine release, and inhibition of inflammation.
Paper: (De-) Oiling Inflammasomes. Robyn Marty-Roix, et al. Immunity. ;38(6):1088-1090. PMC4397969, F1
Pathway figure: (De-) Oiling Inflammasomes
